Organism: Acidovorax ebreus (strain TPSY) (Diaphorobacter sp. (strain TPSY))

Sub-pathway: 5-aminolevulinate from L-glutamyl-tRNA(Glu)
Step 2 of 2: Glutamate-1-semialdehyde 2,1-aminomutase, gene hemL (Dtpsy_2904), UniProt B9MF68, EC 5.4.3.8
  (S)-4-amino-5-oxopentanoate = 5-aminolevulinate [RHEA:14265]
  Cofactors: pyridoxal 5'-phosphate
  Location: Cytoplasm
  Evidence for the pathway: by sequence model

Sub-pathway: coproporphyrinogen-III from 5-aminolevulinate
Step 4 of 4: Uroporphyrinogen decarboxylase, gene hemE (Dtpsy_3134), UniProt B9MGH2, EC 4.1.1.37
  uroporphyrinogen III + 4 H(+) = coproporphyrinogen III + 4 CO2 [RHEA:19865]
  Location: Cytoplasm
  Evidence for the pathway: by sequence model

Pathway: protoporphyrin-IX biosynthesis (porphyrin-containing compound metabolism) in Acidovorax ebreus (strain TPSY) (Diaphorobacter sp. (strain TPSY)).
